Coenzyme A biosynthesis in Limosilactobacillus reuteri subsp. reuteri (strain JCM 1112) (Lactobacillus reuteri)

Class: Cofactor biosynthesis

Sub-pathway: CoA from (R)-pantothenate
Step 1 of 5: Pantothenate kinase, gene coaA (LAR_1512), UniProt B2G996, EC 2.7.1.33
  (R)-pantothenate + ATP = (R)-4'-phosphopantothenate + ADP + H(+) [RHEA:16373]
  Location: Cytoplasm
  Evidence for the pathway: by sequence model
Step 4 of 5: Phosphopantetheine adenylyltransferase, gene coaD (LAR_0618), UniProt B2G6Q2, EC 2.7.7.3
  (R)-4'-phosphopantetheine + ATP + H(+) = 3'-dephospho-CoA + diphosphate [RHEA:19801]
  Cofactors: Mg(2+)
  Location: Cytoplasm
  Evidence for the pathway: by sequence model
